Category: Interferon induced transmembrane protein family
Organism: Homo sapiens
Source: HGNC, mainclass

Members (5):
1. IFITM1, IFITM10, IFITM2, IFITM3, IFITM5